TreR regulon
Thermotogales bacterium TBF 19.5.1, RegPrecise 3

Biological process: Trehalose utilization
Effector: Trehalose
Regulator family: ROK
Regulator locus tag: Kole_0300
Regulog: TreR - Thermotogales
Regulator type: Transcription factor
Regulation mode: repressor
Size: 5 genes in 2 operons
Method: comparative genomics reconstruction; positions are relative to the first gene's start codon

Regulated operons:
- treT. Site: ATTTATTCAATACATGAACAAAG at -75 (score 5.6). Genes: treT (Kole_0299): Trehalose synthase, nucleoside diphosphate glucose dependent.
- treX-treY-treZ-treR. Site: CTTTATTCAAGACTTGAATTTAT at -74 (score 5.6). Genes: treX (Kole_0303): Predicted trehalose ABC transporter, substrate-binding component (Archaea-type); treY (Kole_0302): Predicted trehalose ABC transporter, permease component 1 (Archaea-type); treZ (Kole_0301): Predicted trehalose ABC transporter, permease component 2 (Archaea-type); treR (Kole_0300): Regulator of trehalose utilization TreR, ROK family.
